An enzyme

Reaction
  4-(gamma-L-glutamylamino)-(S)-2-hydroxybutanoyl-[BtrI acyl-carrier protein] + ribostamycin = [BtrI acyl-carrier protein] + gamma-L-glutamyl-butirosin B

Reactions in KEGG
  4-(gamma-L-Glutamylamino)-(2S)-2-hydroxybutanoyl-[acp] + Ribostamycin <=> Acyl-carrier protein + gamma-L-Glutamyl-butirosin B (R08909)

Substrates
  4-(gamma-L-glutamylamino)-(S)-2-hydroxybutanoyl-[BtrI acyl-carrier protein]; ribostamycin

Products
  [BtrI acyl-carrier protein]; gamma-L-glutamyl-butirosin B

Pathways
  Neomycin, kanamycin and gentamicin biosynthesis (map00524)
  Biosynthesis of secondary metabolites (map01110)

Name of this enzyme: ribostamycin 4-(gamma-L-glutamylamino)-(S)-2-hydroxybutanoate transferase
EC 2.3.2.19
Class: Transferases > Acyltransferases > Aminoacyltransferases
Systematic name: 4-(gamma-L-glutamylamino)-(S)-2-hydroxybutanoyl-[BtrI acyl-carrier protein]:ribostamycin 4-(gamma-L-glutamylamino)-(S)-2-hydroxybutanoate transferase
Also called: btrH (gene name); ribostamycin:4-(gamma-L-glutamylamino)-(S)-2-hydroxybutanoyl-[BtrI acyl-carrier protein] 4-(gamma-L-glutamylamino)-(S)-2-hydroxybutanoate transferase

Comment
  The enzyme attaches the side chain of the aminoglycoside antibiotics of the butirosin family. The side chain confers resistance against several aminoglycoside-modifying enzymes.

Orthologs
  ribostamycin:4-(gamma-L-glutamylamino)-(S)-2-hydroxybutanoyl-[BtrI acyl-carrier protein] 4-(gamma-L-glutamylamino)-(S)-2-hydroxybutanoate transferase (btrH, K13563)

History
  EC 2.3.2.19 created 2012, modified 2025

References
  Llewellyn NM et al. Biosynthesis of butirosin: transfer and deprotection of the unique amino acid side chain. Chem Biol 14:379-86 (2007) PMID:17462573
